antalarmin
Rattus norvegicus, Comparative Toxicogenomics Database, MeSH C103016

Interactions in context:
- antalarmin inhibits the reaction [Corticosterone results in increased activity of FAAH protein] (PMID 26821211)
